HER2 signaling pathway
The role of HER2 in cancer therapy and targeted drug delivery. Wanyi Tai, et al. J Control Release. ;146(3):264-275. PMC2918695, F3

The HER2 signaling pathway. Following ligand dependent activation of HER receptor, HER2 dimerizes with the activated HER receptor which results in tyrosine residues phosphorylation and signal transduction. PLCγ, PI3K and MAPK are the most common signaling cascades, whereas PI3K and MAPK are the major pathways involved in tumor growth and antiapoptosis.

Possible Mus musculus genes, matched automatically to the figure's text: ras, Raf1, Pdk1
